MNXR202681: reaction in the MetaNetX namespace

Reaction: (2S)-2-hydroxydecanenitrile = nonanal + hydrogen cyanide
Mass and charge balanced.
Compounds:
- (2S)-2-hydroxydecanenitrile (MNXM1379848; chebi:197365), C10H19NO, charge 0, SMILES CCCCCCCC[C@H](O)C#N
- nonanal (MNXM19927; chebi:84268), C9H18O, charge 0, SMILES CCCCCCCCC=O
- hydrogen cyanide (MNXM727657; chebi:18407), CHN, charge 0, SMILES [H]C#N

The same reaction in each source database:
- Rhea 77531: nonanal + hydrogen cyanide = (2S)-2-hydroxydecanenitrile
